Toll receptor signaling pathway
Source: PANTHER, through Pathway Commons. Organism: Homo sapiens.
Pathway Commons derived these pairs by rule from the database's reactions. Any PMIDs belong to those reactions, and may not test the pair.

Binary relations derived from the pathway's reactions:
- lipopolysaccharide affects CD14 [PMID 10223745, 10975854, 12057914, 12176910, 14609719, 15135313 and 15 more]; LY96 [PMID 14609719, 26037075]; MYD88 [PMID 15593098, 18306459, 20023007, 20972769, 21108626, 22687549 and 22 more]; TIRAP; TLR4 [PMID 10835634, 12176910, 12575980, 12848851, 14609719, 15665042 and 88 more].
- poly(I:C) affects TICAM1 [PMID 21418039]; TICAM2; TLR3 [PMID 16399790, 17669408, 18306459, 21398612, 21418039, 24423102 and 5 more].
- Each of CD14, LY96, TLR6 changes the state of MYD88; TIRAP [PMID 12724322, 12810683, 16415872, 16439361, 17161867, 18070880 and 2 more].
- CHUK changes the state of NFKBIA [PMID 7479976, 7739562, 7796813, 7878466, 8550590, 8601309 and 145 more].
- IKBKB changes the state of NFKBIA [PMID 7479976, 7739562, 7796813, 7878466, 8550590, 8601309 and 151 more].
- IKBKE changes the state of IRF3 [PMID 9463386, 9566918, 10893229, 10920266, 12429724, 12524442 and 72 more].
- IRAK1 changes the state of TRAF6 [PMID 17135271].
- IRAK3 changes the state of IRAK1, IRAK4 [PMID 9430229, 10854325, 11960013, 12150927, 12538665, 14625308 and 2 more].
- MAP2K1 changes the state of MAPK3 [PMID 1330321, 1381507, 1835084, 3287375, 7535768, 7559390 and 1109 more].
- MAP2K3 changes the state of MAPK14 [PMID 7535770, 7592586, 7693711, 7839144, 7914033, 7997261 and 397 more].
- MAP3K7 changes the state of CHUK [PMID 8638164, 9430227, 9744859, 10094049, 10606001, 10747026 and 32 more]; IKBKB [PMID 8638164, 9346484, 9430227, 9744859, 10022904, 10094049 and 86 more].
- MAPK14 changes the state of JUN [PMID 7600582, 7992057, 9184210, 9305638, 9315636, 9407028 and 11 more].
- MAPK3 changes the state of ELK1 [PMID 7588619, 7889942, 8007980, 8262053, 8386592, 8477450 and 45 more].
- MAPK8 changes the state of JUN [PMID 1496019, 1922387, 7600582, 7652575, 7737130, 7744008 and 198 more].
- MAPK9 changes the state of JUN [PMID 1496019, 1922387, 7486667, 7600582, 7737130, 7744008 and 178 more].
- Each of MYD88, TIRAP changes the state of IRAK4 [PMID 10217414, 11923871, 14625308, 17141195, 17337443, 17485511 and 1 more].
- TAB1 changes the state of CHUK, IKBKB [PMID 8638164, 9430227, 9744859, 10094049, 10606001, 10747026 and 29 more].
- TANK changes the state of IRF3 [PMID 10893229, 12692549, 14703513, 17526488, 18710948].
- TBK1 changes the state of IRF3 [PMID 9463386, 9566918, 10893229, 10920266, 12429724, 12524442 and 86 more].
- Each of TICAM1, TICAM2 changes the state of IKBKE.
- Each of TLR10, TLR8, TLR9 changes the state of MYD88.
- Each of TLR2, TLR4 changes the state of MYD88, TICAM1, TICAM2; TIRAP [PMID 12724322, 12810683, 16415872, 16439361, 17161867, 18070880 and 2 more].
- Each of TLR3, TLR7 changes the state of MYD88, TICAM1, TICAM2.
- TNFAIP3 changes the state of TRAF6 [PMID 11463333, 15334086, 19643665, 21127049].
- TRAF6 changes the state of CHUK [PMID 8614802, 8638164, 9008162, 9689078, 9744859, 10094049 and 44 more]; IKBKB [PMID 8614802, 8638164, 9008162, 9689078, 9744859, 10022904 and 45 more].
- Each of UBE2N, UBE2V1 changes the state of TRAF6 [PMID 10882101, 11057907, 11460167, 12217523, 12242293, 12620219 and 13 more].
- UBE2NL changes the state of TRAF6.
- CHUK controls phosphorylation of NFKBIA [PMID 7479976, 7739562, 7796813, 7878466, 8550590, 8601309 and 138 more]; NFKBIE [PMID 9135156, 9315679, 9721103, 9914500, 10593898, 11973130 and 7 more].
- ECSIT controls phosphorylation of CHUK, IKBKB.
- IKBKB controls phosphorylation of NFKBIA [PMID 7479976, 7739562, 7796813, 7878466, 8550590, 8601309 and 144 more]; NFKBIE [PMID 9135156, 9315679, 9721103, 9914500, 10593898, 11973130 and 7 more].
- IKBKE controls phosphorylation of IRF3 [PMID 9463386, 9566918, 10920266, 12429724, 12524442, 14703513 and 69 more]; NFKBIA [PMID 7479976, 7739562, 7796813, 7878466, 8550590, 8649784 and 110 more]; NFKBIE.
- IRAK1 controls phosphorylation of MAP3K7, TRAF6.
- IRAK4 controls phosphorylation of TOLLIP.
- MAP2K1 controls phosphorylation of MAPK3 [PMID 1330321, 1381507, 1835084, 7535768, 7559390, 7651428 and 1060 more].
- MAP2K3 controls phosphorylation of MAPK14 [PMID 7535770, 7592586, 7693711, 7839144, 7914033, 7997261 and 397 more]; MAPK8, MAPK9 [PMID 11460167, 12217523, 12620219, 14665666].
- MAP3K7 controls phosphorylation of CHUK [PMID 10747026, 11460167, 12217523, 12464174, 12620219, 17197697]; IKBKB [PMID 8638164, 9346484, 9744859, 10022904, 10094049, 10195894 and 74 more]; MAP2K3 [PMID 8533096, 8622669, 8663074, 8974401, 9639556, 9712898 and 14 more].
- MAP3K8 controls phosphorylation of MAP2K1 [PMID 7731726, 7935374, 8131746, 8394352, 8621729, 8631303 and 110 more]; MAP2K2 [PMID 10206983, 11971971, 12609978, 12775708, 15175348, 15466476 and 58 more].
- MAPK14 controls phosphorylation of JUN [PMID 7600582, 7992057, 9184210, 9305638, 9315636, 9407028 and 11 more].
- MAPK3 controls phosphorylation of ELK1 [PMID 7588619, 7889942, 8007980, 8262053, 8386592, 8477450 and 42 more].
- MAPK8 controls phosphorylation of JUN [PMID 1496019, 1922387, 7600582, 7652575, 7737130, 7744008 and 188 more].
- MAPK9 controls phosphorylation of JUN [PMID 1496019, 1922387, 7486667, 7600582, 7737130, 7744008 and 178 more].
- Each of MYD88, TIRAP controls phosphorylation of IRAK4.
- TAB1 controls phosphorylation of CHUK [PMID 10747026, 11460167, 17197697]; IKBKB [PMID 8638164, 9744859, 10094049, 10606001, 10747026, 10807933 and 20 more].
- TANK controls phosphorylation of IRF3, NFKBIA, NFKBIE.
- TBK1 controls phosphorylation of IRF3 [PMID 9463386, 9566918, 10920266, 12429724, 12524442, 14703513 and 82 more]; NFKBIA [PMID 10783893, 10990461]; NFKBIE.
- TNFAIP3 controls phosphorylation of TRAF6.
- TRAF6 controls phosphorylation of CHUK [PMID 8638164, 9008162, 9689078, 10094049, 10606001, 10747026 and 23 more]; IKBKB [PMID 8638164, 9008162, 9689078, 9744859, 10094049, 10606001 and 28 more].
- Found in complexes with one another: ECSIT, MAP3K7, TAB1, TRAF6 [PMID 10465784, 11460167, 12242293, 12620219, 14687659, 14743216 and 5 more].
- Found in complexes with one another: CD14, LY96, TLR4 [PMID 12360211, 14609719, 14681455, 19252480, 33576548, 34180006].
- Found in complexes with one another: IKBKE, TANK, TBK1 [PMID 14681455, 14743216, 17142768, 21931631, 23395801].
- Found in complexes with one another: UBE2N, UBE2V1 [PMID 11057907, 12620219, 12893815, 14681455, 16129784, 16307917 and 1 more].
- Found in complexes with one another: UBE2NL, UBE2V1.
- Found in complexes with one another: IRAK1, IRAK4 [PMID 12217523, 12496252, 12620219].
- Found in complexes with one another: MYD88, TIRAP.

Genes (44): CD14, CHUK, ECSIT, ELK1, IKBKB, IKBKE, IRAK1, IRAK3, IRAK4, IRF3, JUN, LY96, MAP2K1, MAP2K2, MAP2K3, MAP3K7, MAP3K8, MAPK14, MAPK3, MAPK8, MAPK9, MYD88, NFKBIA, NFKBIE, TAB1, TANK, TBK1, TICAM1, TICAM2, TIRAP, TLR10, TLR2, TLR3, TLR4, TLR6, TLR7, TLR8, TLR9, TNFAIP3, TOLLIP, TRAF6, UBE2N, UBE2NL, UBE2V1
Small molecules (2): lipopolysaccharide; poly(I:C)